MNXR166623: reaction in the MetaNetX namespace

Reaction: decanoate + holo-[ACP] = decanoyl-[ACP] + H2O
Not balanced or not checked.
Compounds:
- decanoate (MNXM1043; chebi:27689), C10H19O2, charge -1, SMILES CCCCCCCCCC(=O)[O-]
- holo-[ACP] (MNXM1091285; rheaG:9685)
- decanoyl-[ACP] (MNXM1091251; rheaG:9640)
- H2O (WATER; mnx:WATER), H2O, charge 0, SMILES [H]O[H]

The same reaction in each source database:
- Rhea 30115: decanoyl-[ACP] + H2O = decanoate + holo-[ACP] + H(+)
